# AOX1 substrate
KEGG drug group DG02953

[Class]
  Metabolizing enzyme substrate

[Members]
  D09537  Favipiravir (JAN/USAN/INN)  <JP>
  Capmatinib
  D10696  Capmatinib (USAN/INN)
  D10891  Capmatinib hydrochloride (USAN); Capmatinib hydrochloride hydrate (JAN)  <JP/US>
  D00530  Zaleplon (JAN/USP/INN)  <US>
  Escitalopram
  D07913  Escitalopram (INN)
  D02567  Escitalopram oxalate (JAN/USP)  <JP/US>
